Pathway: L-proline biosynthesis
Organism: Deinococcus radiodurans (strain ATCC 13939 / DSM 20539 / JCM 16871 / CCUG 27074 / LMG 4051 / NBRC 15346 / NCIMB 9279 / VKM B-1422 / R1)

Class: Amino-acid biosynthesis

Sub-pathway: L-glutamate 5-semialdehyde from L-glutamate
Step 1 of 2: Glutamate 5-kinase, gene proB (DR_1827), UniProt Q9RTD8, EC 2.7.2.11
  L-glutamate + ATP = L-glutamyl 5-phosphate + ADP [RHEA:14877]
  Location: Cytoplasm
  Function: Catalyzes the transfer of a phosphate group to glutamate to form L-glutamate 5-phosphate.
  Evidence for the pathway: by sequence model
Step 2 of 2: Gamma-glutamyl phosphate reductase, gene proA (DR_1826), UniProt Q9RTD9, EC 1.2.1.41
  L-glutamate 5-semialdehyde + phosphate + NADP(+) = L-glutamyl 5-phosphate + NADPH + H(+) [RHEA:19541]
  Location: Cytoplasm
  Function: Catalyzes the NADPH-dependent reduction of L-glutamate 5-phosphate into L-glutamate 5-semialdehyde and phosphate. The product spontaneously undergoes cyclization to form 1-pyrroline-5-carboxylate.
  Evidence for the pathway: by sequence model
